Kinase: VRK1 (VRK serine/threonine kinase 1)
Organism: Homo sapiens
Source: PhosphoSitePlus kinase-substrate dataset
Notation: residue and position, then seven residues on each side, with modifiable residues in lower case

Substrates (10):
- ATF2 (activating transcription factor 2): T73 ADQtPtPtRFLkNCE (in vivo and in vitro); S62 FGPARNDsVIVADQt (in vivo and in vitro)
- BANF1 (barrier to autointegration nuclear assembly factor 1): S4 ____MttsQkHRDFV in BAF (in vivo and in vitro); T3 _____MttsQkHRDF in BAF (in vivo and in vitro); T2 ______MttsQkHRD in BAF (in vivo and in vitro)
- COIL (coilin): S184 NEEAKRKsPKKKEKC in Coilin_N (in vivo, mouse kinase); S184 NEEAKRKsPKKKEKC in Coilin_N (in vivo and in vitro)
- H2AC17 (H2A clustered histone 17): T120 AVLLPkktEsHHkAk in Histone_H2A_C (in vivo and in vitro)
- H3C1 (H3 clustered histone 1): T3 _____ArtkQtArks in Histone (in vivo and in vitro); S10 tkQtArkstGGkAPr in Histone (in vivo and in vitro)
- JUN (Jun proto-oncogene, AP-1 transcription factor subunit): S73 VGLLkLAsPELERLI in Jun (in vivo and in vitro); S63 kNsDLLtsPDVGLLk in Jun (in vivo and in vitro)
- KAT5 (lysine acetyltransferase 5): T158 VEVVsPAtPVPSETA (in vivo)
- NR1I2 (nuclear receptor subfamily 1 group I member 2): S350 MQAISLFsPDRPGVL in Hormone_recep (in vivo and in vitro)
- TP53 (tumor protein p53): T18 EPPLsQEtFsDLWkL in P53_TAD (in vivo and in vitro)
- VRK1 (VRK serine/threonine kinase 1): S376 GVEDTEWsNtQtEEA (in vitro); T386 QtEEAIQtRSRTRKR (in vivo and in vitro); T355 GLkAKTItKKRKKEI (in vitro)
